# JAC1

Organism: Saccharomyces cerevisiae S288C
Source: Gene Ontology annotations (SGD)

Activated targets (1):
- SSQ1 (S000004361), Hsp70 family ATPase SSQ1: target of ATPase activator activity, direct assay, PMID 12756240

Regulator gene: S000002986, J-type chaperone JAC1
